Pathway figure: Effect of Cardiotonic Steroid Marinobufagenin on Vascular Remodeling and Cognitive Impairment in Young Dahl-S Rats
Paper: Effect of Cardiotonic Steroid Marinobufagenin on Vascular Remodeling and Cognitive Impairment in Young Dahl-S Rats. Yulia N. Grigorova, et al. Int J Mol Sci. 2022 May;23(9):4563. PMC9101263, F8

Caption: Schematic presentation of the MBG and HS effects on profibrotic signaling in Sprague–Dawley (SD) rats (a) and Dahl salt-sensitive (DSS) rats (b). HS diet had a similar effect on cardiovascular fibrosis in SD and DSS rats with an activation of TGFβ signaling, whereas MBG administration had a different effect on the genes participating in profibrotic pathways. In SD rats, MBG activated both Fli-1 and TGFβ dependent pathways, whereas in DSS rats, MBG activated only Fli1-dependent profibrotic signaling. In addition, MBG downregulated expression of APOE and APP genes in DSS rats. HS, high salt; MBG, marinobufagenin; NKA, Na/K-ATPase; Fli-1, Freund leukemia integration 1 transcription factor; TGFβ, transforming growth factor beta; APOE, apoliporpotein E; APP, amyloid precursor protein; a, the factor which participates in the activation of TGFβ pathway by an HS diet; x, the factor, which participates in APOE pathway downstream of MBG; y, the factor which participates in APP pathway downstream of MBG; z, the factor which participates in Fli-1 pathway activation and possibly blocks TGFβ pathway. The hypothetical factors a, x, y and z require additional investigation; factor a may be present in both SD and DSS rats, and it is regulated by HS intake; factors x, y and z may be activated by MBG in DS rats.
